Category: Nuclear speckles;Nucleoplasm
Organism: Homo sapiens
Source: HPA subcellular, main location

Members (53):
1. ALYREF, ANKRD55, BARD1, BHLHE22, BRD2, CACTIN, CDC34, CDK12, CDX4, CHD5, CPSF6, DACH1, EAPP, EHMT2, FOXJ3, FYTTD1, GSC, HEXIM2, IL15, JDP2, KLF15, MKX, NDC80, NR1H4, NUP43, PABPN1, PAK2, PALB2, PHF7, PLAG1, PLRG1, POLR2D, PPP4R3B, PRDM13, PRPF8, R3HCC1L, RBM39, RUVBL1, SF3A1, SFMBT2, SHPK, SMTNL2, SREK1, TBC1D12, TCF12, THOC6, TRIP13, U2AF2, USP43, ZBTB18
2. ZNF551, ZNF786, ZNF821